Zinc finger and BTB domain-containing protein 7A (gene ZBTB7A, UniProt O88939, HMDBP14564); also called Leukemia/lymphoma-related factor, POZ and Krueppel erythroid myeloid ontogenic factor, POK erythroid myeloid ontogenic factor, Pokemon

Organism: Mus musculus
Specific function: Transcription factor that represses the transcription of a wide range of genes involved in cell proliferation and differentiation (PubMed:15337766, PubMed:15662416, PubMed:17495164, PubMed:26816381, PubMed:29813070). Directly and specifically binds to the consensus sequence 5'-[GA][CA]GACCCCCCCCC-3' and represses transcription both by regulating the organization of chromatin and through the direct recruitment of transcription factors to gene regulatory regions (PubMed:15337766, PubMed:15662416, PubMed:26816381, PubMed:29813070). Negatively regulates SMAD4 transcriptional activity in the TGF-beta signaling pathway through these two mechanisms (By similarity). That is, recruits the chromatin regulator HDAC1 to the SMAD4-DNA complex and in parallel prevents the recruitment of the transcriptional activators CREBBP and EP300 (By similarity). Collaborates with transcription factors like RELA to modify the accessibility of gene transcription regulatory regions to secondary transcription factors (PubMed:29813070). Also directly interacts with transcription factors like SP1 to prevent their binding to DNA (By similarity). Functions as an androgen receptor/AR transcriptional corepressor by recruiting NCOR1 and NCOR2 to the androgen response elements/ARE on target genes (By similarity). Thereby, negatively regulates androgen receptor signaling and androgen-induced cell proliferation (By similarity). Involved in the switch between fetal and adult globin expression during erythroid cells maturation (PubMed:26816381). Through its interaction with the NuRD complex regulates chromatin at the fetal globin genes to repress their transcription (PubMed:26816381). Specifically represses the transcription of the tumor suppressor ARF isoform from the CDKN2A gene (PubMed:15662416). Efficiently abrogates E2F1-dependent CDKN2A transactivation (PubMed:15662416). Regulates chondrogenesis through the transcriptional repression of specific genes via a mechanism that also requires histone deacetylation (PubMed:15337766). Regulates cell proliferation through the transcriptional regulation of genes involved in glycolysis (By similarity). Involved in adipogenesis through the regulation of genes involved in adipocyte differentiation (By similarity). Plays a key role in the differentiation of lymphoid progenitors into B and T lineages (PubMed:17495164). Promotes differentiation towards the B lineage by inhibiting the T-cell instructive Notch signaling pathway through the specific transcriptional repression of Notch downstream target genes (PubMed:17495164). Also regulates osteoclast differentiation (By similarity). May also play a role, independently of its transcriptional activity, in double-strand break repair via classical non-homologous end joining/cNHEJ (PubMed:26446488). Recruited to double-strand break sites on damage DNA, interacts with the DNA-dependent protein kinase complex and directly regulates its stability and activity in DNA repair (PubMed:26446488). May also modulate the splicing activity of KHDRBS1 toward BCL2L1 in a mechanism which is histone deacetylase-dependent and thereby negatively regulates the pro-apoptotic effect of KHDRBS1 (By similarity).
Domains: zf-C2H2 (PF00096), BTB (PF00651)

Associated metabolites:
TGF-beta

Gene Ontology:
Biological process: regulation of transcription, DNA-dependent; transcription, DNA-dependent; regulation of apoptotic process; B cell differentiation; negative regulation of transcription, DNA-dependent; negative regulation of transcription from RNA polymerase II promoter; cartilage development; positive regulation of NF-kappaB transcription factor activity; chromatin remodeling; regulation of transcription from RNA polymerase II promoter; negative regulation of transforming growth factor beta receptor signaling pathway; protein localization to nucleus; regulation of alternative mRNA splicing, via spliceosome; regulation of transcription regulatory region DNA binding; erythrocyte maturation; fat cell differentiation; negative regulation of Notch signaling pathway; regulation of sequence-specific DNA binding transcription factor activity; regulation of glycolysis; negative regulation of androgen receptor signaling pathway; chromatin organization; double-strand break repair via classical nonhomologous end joining; regulation of osteoclast differentiation
Cellular component: cytoplasm; nucleus; NuRD complex; DNA-dependent protein kinase complex
Molecular function: metal ion binding; DNA binding; sequence-specific DNA binding; sequence-specific DNA binding transcription factor activity; RNA polymerase II core promoter proximal region sequence-specific DNA binding; androgen receptor binding; activating transcription factor binding; DNA-binding transcription factor activity, RNA polymerase II-specific; sequence-specific double-stranded DNA binding; DNA-binding transcription repressor activity, RNA polymerase II-specific; transcription corepressor binding; histone acetyltransferase binding; SMAD binding

References:
PMID 15489334, PMID 16141072, PMID 21183079, PMID 19144319, PMID 9927193, PMID 14701838, PMID 15662416, PMID 26446488, PMID 26816381, PMID 29813070, PMID 15337766, PMID 17495164